YNCM0025C (SGD:S000006627)
Organism: Saccharomyces cerevisiae S288C
Type: Gene Ontology causal activity model

Annotated activities:
- YNCM0025C acts in mitochondrial translation [PMID 17560369]
- YNCM0025C acts in translational elongation [PMID 9023104]
- YNCM0025C has triplet codon-amino acid adaptor activity [PMID 17560369]
Other statements:
- YNCM0025C (located in cytosol) [PMID 8915539]
- YNCM0025C (located in mitochondrion) [PMID 8915539]